NME4: innate immunity interactions
Curated in InnateDB. Organism: Homo sapiens.

BMI1 physically associates with NME4 (physical association). coimmunoprecipitation, epithelial cell, prostate gland, PMID 24457600